A KEGG ortholog group

## Pathways
MAPK signaling pathway (map04010)
Apoptosis (map04210)
Parkinson disease (map05012)
Amyotrophic lateral sclerosis (map05014)
Pathways of neurodegeneration - multiple diseases (map05022)
Herpes simplex virus 1 infection (map05168)

## Diseases
Pancreatic neuroendocrine tumor (H00045)

Name of this ortholog: death-associated protein 6
KEGG ortholog K02308
Symbol: DAXX

## Genes in model organisms
Homo sapiens (human): DAXX
Mus musculus (house mouse): Daxx
Rattus norvegicus (rat): Daxx
Danio rerio (zebrafish): daxx

## References
Tang J et al. Critical role for Daxx in regulating Mdm2. Nat Cell Biol 8:855-62 (2006) doi:10.1038/ncb1442
Yang X et al. Daxx, a novel Fas-binding protein that activates JNK and apoptosis. Cell 89:1067-76 (1997) PMID:9215629
